Organism: Homo sapiens (Human)

Sub-pathway: L-cysteine from L-homocysteine and L-serine
Step 1 of 2: Cystathionine beta-synthase, gene CBS, UniProt P35520, EC 4.2.1.22
  L-homocysteine + L-serine = L,L-cystathionine + H2O [RHEA:10112] PMID:20506325, PMID:23974653, PMID:23981774, PMID:25044645
  Cofactors: pyridoxal 5'-phosphate
  Regulation: Allosterically activated by S-adenosyl-methionine/AdoMet. Activated by S-adenosylhomocysteine/AdoHcy (PubMed:20506325). Binds non-covalently to a heme group that may control the redox sensitivity of the enzyme (PubMed:11483494, PubMed:12173932, PubMed:22738154).
  Location: Cytoplasm. Nucleus
  Function: Hydro-lyase catalyzing the first step of the transsulfuration pathway, where the hydroxyl group of L-serine is displaced by L-homocysteine in a beta-replacement reaction to form L-cystathionine, the precursor of L-cysteine. This catabolic route allows the elimination of L-methionine and the toxic metabolite L-homocysteine (PubMed:20506325, PubMed:23974653, PubMed:23981774). Also involved in the production of hydrogen sulfide, a gasotransmitter with signaling and cytoprotective effects on neurons (By similarity).
  Evidence for the pathway: experimental (PMID:20506325, PMID:23974653, PMID:23981774)
Step 2 of 2: Cystathionine gamma-lyase, gene CTH, UniProt P32929, EC 4.4.1.1, 4.4.1.2
  L,L-cystathionine + H2O => 2-oxobutanoate + L-cysteine + NH4(+) [RHEA:14005] PMID:10212249, PMID:10727430, PMID:18476726, PMID:19261609
  L-cysteine + H2O => hydrogen sulfide + pyruvate + NH4(+) + H(+) [RHEA:24931] PMID:10212249, PMID:18476726, PMID:19019829, PMID:19261609, PMID:19961860
  L-homocysteine + H2O => 2-oxobutanoate + hydrogen sulfide + NH4(+) + H(+) [RHEA:14501] PMID:18476726, PMID:19261609
  L-homoserine => 2-oxobutanoate + NH4(+) [RHEA:24923]
  L-selenocystathionine + H2O => L-selenocysteine + 2-oxobutanoate + NH4(+) [RHEA:31151]
  Cofactors: pyridoxal 5'-phosphate
  Regulation: Inhibited by propargylglycine, trifluoroalanine and aminoethoxyvinylglycine.
  Location: Cytoplasm
  Function: Catalyzes the last step in the trans-sulfuration pathway from L-methionine to L-cysteine in a pyridoxal-5'-phosphate (PLP)-dependent manner, which consists on cleaving the L,L-cystathionine molecule into L-cysteine, ammonia and 2-oxobutanoate (PubMed:10212249, PubMed:18476726, PubMed:19261609, PubMed:19961860). Part of the L-cysteine derived from the trans-sulfuration pathway is utilized for biosynthesis of the ubiquitous antioxidant glutathione (PubMed:18476726). Besides its role in the conversion of L-cystathionine into L-cysteine, it utilizes L-cysteine and L-homocysteine as substrates (at much lower rates than L,L-cystathionine) to produce the endogenous gaseous signaling molecule hydrogen sulfide (H2S) (PubMed:10212249, PubMed:19019829, PubMed:19261609, PubMed:19961860). In vitro, it converts two L-cysteine molecules into lanthionine and H2S, also two L-homocysteine molecules to homolanthionine and H2S, which can be particularly relevant under conditions of severe hyperhomocysteinemia (which is a risk factor for cardiovascular disease, diabetes, and Alzheimer's disease) (PubMed:19261609). Lanthionine and homolanthionine are structural homologs of L,L-cystathionine that differ by the absence or presence of an extra methylene group, respectively (PubMed:19261609). Acts as a cysteine-protein sulfhydrase by mediating sulfhydration of target proteins: sulfhydration consists of converting -SH groups into -SSH on specific cysteine residues of target proteins such as GAPDH, PTPN1 and NF-kappa-B subunit RELA, thereby regulating their function (PubMed:22169477). By generating the gasotransmitter H2S, it participates in a number of physiological processes such as vasodilation, bone protection, and inflammation (Probable) (PubMed:29254196). Plays an essential role in myogenesis by contributing to the biogenesis of H2S in skeletal muscle tissue (By similarity). Can also accept homoserine as substrate (By similarity). Catalyzes the elimination of selenocystathionine (which can be derived from the diet) to yield selenocysteine, ammonia and 2-oxobutanoate (By similarity).
  Evidence for the pathway: curator inference (PMID:10212249, PMID:18476726, PMID:19261609)

Pathway: L-cysteine biosynthesis (amino-acid biosynthesis) in Homo sapiens (Human).
